Pathway figure: EM2‐induced suppression of cancer through targeting MST1/2 and activation of the Hippo signaling pathway
Paper: EM2, a Natural Product MST1/2 Kinase Activator, Suppresses Non‐Small Cell Lung Cancer via Hippo Pathway Activation. Siyu Yang, et al. Adv Sci (Weinh). 2026 Jan;13(1). PMC12767113, F9
Automatic matches of the figure's words to Homo sapiens gene names (unchecked): MST1, LATS2, LATS1

Caption: Schematic illustration of EM2‐induced suppression of cancer through targeting MST1/2 and activation of the Hippo signaling pathway. EM2 directly targets MST1/2, enhancing its kinase activity to promote LATS and YAP phosphorylation. This cascade reduces YAP nuclear translocation and diminishes CTGF and CYR61 mRNA translation, thereby exerting a potent inhibitory effect on NSCLC progression
